Sco-GEM: Biotin metabolism
Organism: Streptomyces coelicolor A3(2)
2 reactions and 2 genes.
The model file names no subsystems; reactions are grouped by the subsystem or pathway that their identifiers have in BiGG, VMH, KEGG or MetaCyc, so a group may be only a fragment of its pathway.

1. biotin-[acetyl-CoA-carboxylase] ligase (BACCL), EC 6.3.4.15
   ATP + Biotin + H+ → Biotinyl-5'-AMP + Diphosphate  (cytoplasm)
   Genes: SCK13.19 or G_SCO4655

2. biotin-[acetyl-CoA carboxylase] synthetase (BACCL2), EC 6.3.4.15
   Apo-[carboxylase] + Biotinyl-5'-AMP → AMP + Holo-[carboxylase] + H+  (cytoplasm)
   Genes: SCK13.19

Genes: SCK13.19, G_SCO4655